MNXR147376: Arachidonate 15-lipoxygenase

Reaction: (5Z,8Z,11Z,14Z)-eicosatetraenoate + O2 = (15S)-hydroperoxy-(5Z,8Z,11Z,13E)-eicosatetraenoate
Mass and charge balanced.
EC numbers: 1.13.11.12 (linoleate 13S-lipoxygenase); 1.13.11.33 (arachidonate 15-lipoxygenase)

The same reaction in each source database:
- BiGG ALOX15 (Arachidonate 15-lipoxygenase): 15-Hydroperoxyeicosatetraenoic acid = O2 O2 + Arachidonic acid
- BiGG HMR_0985 (Arachidonate 15-Lipoxygenase): 15-Hydroperoxyeicosatetraenoic acid = O2 O2 + Arachidonic acid
- BiGG HMR_0986 (Arachidonate 15-Lipoxygenase): 15-Hydroperoxyeicosatetraenoic acid = O2 O2 + Arachidonic acid
- BiGG HMR_0987 (Arachidonate 15-Lipoxygenase): 15-Hydroperoxyeicosatetraenoic acid = O2 O2 + Arachidonic acid
- KEGG R01593 (arachidonate:oxygen 15-oxidoreductase): Arachidonate + Oxygen <=> 15(S)-HPETE
- MetaCyc ARACHIDONATE-15-LIPOXYGENASE-RXN: arachidonate + dioxygen => (15S)-HpETE
- Rhea 16869: (5Z,8Z,11Z,14Z)-eicosatetraenoate + O2 = (15S)-hydroperoxy-(5Z,8Z,11Z,13E)-eicosatetraenoate
- SABIO-RK 1742: O2 + Arachidonate = 15-HPETE
- ModelSEED rxn01164 (Arachidonate:oxygen 15-oxidoreductase; 15-lipoxygenase; R01593; arachidonate 15-lipoxygenase; arachidonate:oxygen 15-oxidoreductase; linoleic acid omega6-lipoxygenase; omega6 lipoxygenase): O2 + Arachidonate = 15(S)-HPETE
- VMH ALOX15: O2 + arachidonate => 15(S)-HPETE(1-)
- VMH HMR_0985: O2 + arachidonate => 15(S)-HPETE(1-)
- VMH HMR_0986: O2 + arachidonate => 15(S)-HPETE(1-)
- VMH HMR_0987: O2 + arachidonate => 15(S)-HPETE(1-)
